Compound: Protoveratrine B
KEGG compound C10816

Properties
- Formula: C41H63NO15
- Exact mass: 809.4198
- Mol weight: 809.93

Classification
- Phytochemical compounds > Alkaloids > Alkaloids derived by amination reactions > Steroid alkaloids
- Natural toxins > Phytotoxins > Alkaloids > Steroid alkaloids

Cross-references
- CAS: 124-97-0
- PubChem: 12999
- ChEBI: 8595
- KNApSAcK: C00002257
- J-GLOBAL: J9.705E
